Gjc1
Organism: Mus musculus
Protein name: Gap junction gamma-1 protein

Ligands in cell-cell communication lists:
1. Gjc1 (Gap junction gamma-1 protein): listed by Baccin 2020, CellChatDB v2, NeuronChatDB; GAP signalling; cell-cell contact; Gap-junction-protein; membrane ligand; curators' verdict: correct; PMID 32532966, 15094344, 12126230
2. Calcium: listed by MEBOCOST; metabolite channel
3. Gja3 (Gap junction alpha-3 protein): listed by CellChatDB v2; GAP signalling; cell-cell contact; PMID 32532966, 15094344